Technetium Tc 99m Sestamibi
Homo sapiens, Comparative Toxicogenomics Database, MeSH D017256

Interactions in context:
- ABCB1 gene polymorphism affects the export of Technetium Tc 99m Sestamibi (PMID 16896007)
- ABCB1A protein results in increased export of Technetium Tc 99m Sestamibi (PMID 16636798)
- Cyclosporine inhibits the reaction [ABCB1A protein results in increased export of Technetium Tc 99m Sestamibi] (PMID 16636798)
- ABCC1 protein affects the transport of Technetium Tc 99m Sestamibi analog (PMID 15989470)
